MNXR110258: reaction in the MetaNetX namespace

Reaction: 8,8a-Deoxyoleandolide + 7 CO2 + 6 NADP(+) + 7 CoA + H2O = malonyl-CoA + 6 methylmalonyl-CoA + 13 H(+) + 6 NADPH
Mass and charge balanced.
Compounds:
- 8,8a-Deoxyoleandolide (MNXM1103620; chebi:29504), C20H36O6, charge 0, SMILES C[C@@H]1[C@@H](O)[C@@H](C)C[C@@H](C)C(=O)[C@H](C)[C@@H](O)[C@@H](C)[C@@H](C)OC(=O)[C@H](C)[C@H]1O
- CO2 (MNXM13; chebi:16526), CO2, charge 0, SMILES O=C=O
- NADP(+) (MNXM5; chebi:58349), C21H25N7O17P3, charge -3, SMILES NC(=O)C1=CC=C[N+]([C@@H]2O[C@H](COP(=O)([O-])OP(=O)([O-])OC[C@H]3O[C@@H](N4C=NC5=C4N=CN=C5N)[C@H](OP(=O)([O-])[O-])[C@@H]3O)[C@@H](O)[C@H]2O)=C1
- CoA (MNXM727276; chebi:57287), C21H32N7O16P3S, charge -4, SMILES CC(C)(COP(=O)([O-])OP(=O)([O-])OC[C@H]1O[C@@H](N2C=NC3=C2N=CN=C3N)[C@H](O)[C@@H]1OP(=O)([O-])[O-])[C@@H](O)C(=O)NCCC(=O)NCCS
- H2O (WATER; mnx:WATER), H2O, charge 0, SMILES [H]O[H]
- malonyl-CoA (MNXM1106093; chebi:57384), C24H33N7O19P3S, charge -5, SMILES CC(C)(COP(=O)([O-])OP(=O)([O-])OC[C@H]1O[C@@H](N2C=NC3=C2N=CN=C3N)[C@H](O)[C@@H]1OP(=O)([O-])[O-])[C@@H](O)C(=O)NCCC(=O)NCCSC(=O)CC(=O)[O-]
- methylmalonyl-CoA (MNXM1107905; chebi:59916), C25H35N7O19P3S, charge -5, SMILES CC(C(=O)[O-])C(=O)SCCNC(=O)CCNC(=O)[C@H](O)C(C)(C)COP(=O)([O-])OP(=O)([O-])OC[C@H]1O[C@@H](N2C=NC3=C2N=CN=C3N)[C@H](O)[C@@H]1OP(=O)([O-])[O-]
- H(+) (MNXM1; mnx:PROTON), H, charge 1, SMILES [H+]
- NADPH (MNXM738702; chebi:57783), C21H26N7O17P3, charge -4, SMILES NC(=O)C1=CN([C@@H]2O[C@H](COP(=O)([O-])OP(=O)([O-])OC[C@H]3O[C@@H](N4C=NC5=C4N=CN=C5N)[C@H](OP(=O)([O-])[O-])[C@@H]3O)[C@@H](O)[C@H]2O)C=CC1

The same reaction in each source database:
- KEGG R06453: Malonyl-CoA + 6 Methylmalonyl-CoA + 6 NADPH + 6 H+ <=> 8,8a-Deoxyoleandolide + 7 CoA + 7 CO2 + H2O + 6 NADP+
- ModelSEED rxn39723: 6 NADPH + 13 H+ + Malonyl-CoA + 6 Methylmalonyl-CoA = H2O + 6 NADP + 7 CoA + 7 CO2 + 8,8a-Deoxyoleandolide
